Organism: Caulobacterales
Source: RegPrecise 3
Regulator type: Transcription factor
Regulation mode: repressor
Genomes: Caulobacter sp. K31 (3 genes); Phenylobacterium zucineum HLK1 (2 genes)
Most common sites: AGATGCATTTGATAAGCATCA, TGATGCTTATCAAATGCATCT, AGATGTATCCCCGATATATCT

Regulated gene orthologs, most conserved first:
- nsrR (Nitrite-sensitive transcriptional repressor NsrR): 2 of 2 genomes (Caul_0854, PHZ_c3177)
- PF09313 (Truncated hemoglobins): 1 of 2 genomes (Caul_0855)
- hmp (Flavohemoprotein (Hemoglobin-like protein) (Flavohemoglobin) (Nitric oxide dioxygenase) (EC 1.14.12.17)): 1 of 2 genomes (Caul_0856)
- coxA (Cytochrome c oxidase polypeptide I (EC 1.9.3.1)): 1 of 2 genomes (PHZ_c3176)

Regulog: NsrR - Caulobacterales
Biological process: Nitrosative stress response
Effector: Nitric oxide
Regulator family: Rrf2
